MNXR99738: Fucosyltransferase 3 (galactoside 3(4)-L-fucosyltransferase, Lewis blood group included) 1

Reaction: GDP (MNXM1103285) + (Gal)2 (GalNAc)1 (Glc)1 (GlcNAc)1 (LFuc)2 (Cer)1 (MNXM735637) = GDP-L-fucose (MNXM1364175) + Type IA glycolipid (MNXM41055)
Not balanced or not checked.
Compounds:
- GDP (MNXM1103285; chebi:58189), C10H12N5O11P2, charge -3, SMILES NC1=NC2=C(N=CN2[C@@H]2O[C@H](COP(=O)([O-])OP(=O)([O-])[O-])[C@@H](O)[C@H]2O)C(=O)N1
- (Gal)2 (GalNAc)1 (Glc)1 (GlcNAc)1 (LFuc)2 (Cer)1 (MNXM735637; biggM:fucacgalfucgalacglcgalgluside_cho)
- GDP-L-fucose (MNXM1364175; chebi:17009), C16H25N5O15P2, charge 0, SMILES C[C@@H]1OC(OP(=O)(O)OP(=O)(O)OC[C@H]2O[C@@H](N3C=NC4=C3N=C(N)NC4=O)[C@H](O)[C@@H]2O)[C@@H](O)[C@H](O)[C@@H]1O
- Type IA glycolipid (MNXM41055; biggM:acgalfucgalacglcgalgluside_hs), C59H102N3O32*, charge 0, SMILES [*]C(=O)N[C@@H](CO[C@@H]1O[C@H](CO)[C@@H](O[C@@H]2O[C@H](CO)[C@H](O)[C@H](O[C@@H]3O[C@H](CO)[C@@H](O)[C@H](O[C@@H]4O[C@H](CO)[C@H](O)[C@H](O[C@H]5O[C@H](CO)[C@H](O)[C@H](O)[C@H]5NC(C)=O)[C@H]4O[C@@H]4O[C@@H](C)[C@@H](O)[C@@H](O)[C@@H]4O)[C@H]3NC(C)=O)[C@H]2O)[C@H](O)[C@H]1O)[C@H](O)/C=C/CCCCCCCCCCCCC

The same reaction in each source database:
- BiGG FUT33g_cho (Fucosyltransferase 3 (galactoside 3(4)-L-fucosyltransferase, Lewis blood group included) 1): GDP C10H12N5O11P2 + H+ + (Gal)2 (GalNAc)1 (Glc)1 (GlcNAc)1 (LFuc)2 (Cer)1 = GDP-L-fucose + Type IA glycolipid
